CDKs (Cyclin dependent kinases)
Signalling relations curated in SPIKE. Organism: Homo sapiens.
Cyclin-dependent kinases (CDKs) are a family of protein kinases first discovered for their role in regulating the cell cycle. They are also involved in regulating transcription, mRNA processing, and the differentiation of nerve cells

Family with members: CDK5, CDK16, CDK14, CDK18, CDK12, CDK11B, CDK11A, CDK13, CDK9, CDK8, CDK10, CDK7, CDK20, Cell cycle CDKs, CDK17, CDK19